Egfbp2 (MGI:MGI:95292)
Organism: Mus musculus
Type: Gene Ontology causal activity model

Annotated activities:
- Egfbp2 acts causally upstream of or within zymogen activation [direct assay: PMID 1918045]
- Egfbp2 has peptidase activity [direct assay: PMID 1918045]
Other statements:
- Egfbp2 (located in extracellular region) [direct assay: PMID 1959648]